RIT1 (SGD:S000004896)
Organism: Saccharomyces cerevisiae S288C
Type: Gene Ontology causal activity model

Annotated activities:
- RIT1 acts in charged-tRNA amino acid modification [PMID 7954819]
- RIT1 has pentosyltransferase activity [PMID 7954819]
Other statements:
- RIT1 (located in cytoplasm) [PMID 14562095]